Relations of Homo sapiens LDHAL6B in Recon X, through Pathway Commons
The pairs below are inferred automatically from reactions and complexes. Any citations are for those, not for the pair itself.

LDHAL6B catalyses a step that follows the step catalysed by ABAT [PMID 4066712, 7721088, 7814412, 10407778]; ALDH1A1 [PMID 2296157, 2440048, 6487654, 11377399, 15240094, 15987839]; ALDH1A2 [PMID 2296157, 2440048, 6487654, 11377399, 15240094, 15987839]; ALDH1A3 [PMID 2296157, 2440048, 6487654, 11377399, 15240094, 15987839]; ALDH3A1 [PMID 2296157, 2440048, 6487654, 11377399, 15240094, 15987839]; ALDH3A2 [PMID 2296157, 2440048, 6487654, 11377399, 15240094, 15987839]; ALDH3B1 [PMID 2296157, 2440048, 6487654, 11377399, 15240094, 15987839]; ALDH3B2 [PMID 2296157, 2440048, 6487654, 11377399, 15240094, 15987839]; ALDH7A1 [PMID 2296157, 2440048, 6487654, 11377399, 15240094, 15987839]; ALDH9A1 [PMID 2296157, 2440048, 6487654, 11377399, 15240094, 15987839]; APRT [PMID 6014, 20958, 2440048, 4383524, 4391087, 7107625 and 6 more]; CAD [PMID 5635456, 6469715, 10347152, 14635115]; CTH [PMID 10108, 21765, 6461656, 10727430, 15189131, 19261609 and 1 more]; CYB5D1 [PMID 2440048, 11377399, 15240094, 18831974]; FASN [PMID 4066712, 4424886, 4441366, 5099217, 7814412, 8329439 and 4 more]; GOT1 [PMID 7054184, 7113743, 15189131]; GPT [PMID 1931970, 2440048, 11377399, 11863375, 15240094]; GPT2 [PMID 2440048, 11377399, 11863375, 15240094, 15870898, 19360321 and 1 more]; HPRT1 [PMID 6014, 20958, 2440048, 4383524, 4391087, 7107625 and 6 more]; LDHD [PMID 2440048, 11377399, 11955284, 12127981, 15240094]; ME1 [PMID 1993674, 2440048, 11377399, 15240094]; MPST [PMID 2440048, 3526995, 4828222, 10506943, 11377399, 12871026 and 26 more]; NME1 [PMID 2440048, 8967971, 10585400, 11377399, 15240094]; NME1-NME2 [PMID 2440048, 8967971, 10585400, 11377399, 15240094]; NME2 [PMID 2440048, 8967971, 10585400, 11377399, 15240094].
LDHAL6B catalyses a step that follows the step catalysed by NME3 [PMID 2440048, 8967971, 10585400, 11377399, 15240094]; NME4 [PMID 2440048, 8967971, 10585400, 11377399, 15240094]; NME5 [PMID 2440048, 8967971, 10585400, 11377399, 15240094]; NME6 [PMID 2440048, 8967971, 10585400, 11377399, 15240094]; NME7 [PMID 2440048, 8967971, 10585400, 11377399, 15240094]; OXCT1 [PMID 4066712, 7814412, 10964512, 11756565]; OXCT2 [PMID 4066712, 7814412, 10964512, 11756565]; PKLR [PMID 2440048, 3126495, 8967971, 10585400, 11377399, 15240094]; PKM [PMID 1854723, 2440048, 8967971, 10585400, 11377399, 15240094]; SDHA [PMID 4066712, 6945861, 7814412]; SDHB [PMID 4066712, 6945861, 7814412]; SDHC [PMID 4066712, 6945861, 7814412]; SDHD [PMID 4066712, 6945861, 7814412]; SDS [PMID 10108, 21765, 12361482, 18342636]; SLC16A3 [PMID 10108, 21765, 2440048, 7835905, 8476015, 9425115 and 11 more]; SLC16A7 [PMID 10108, 21765, 2440048, 7835905, 8476015, 9425115 and 12 more]; SLC16A8 [PMID 2440048, 7835905, 8476015, 9425115, 9508842, 9649795 and 9 more]; SLC25A10 [PMID 4066712, 7814412, 14598172]; SLC7A6 [PMID 2440048, 11377399, 12739169, 15240094]; SLC7A9 [PMID 10108, 21765, 2440048, 11377399, 12739169, 15240094]; SUCLA2 [PMID 4066712, 7814412, 9765291]; SUCLG1 [PMID 4066712, 7814412, 9765291]; SUCLG2 [PMID 4066712, 7814412, 9765291]; TMEM54 [PMID 2440048, 11377399, 15240094]; UROD [PMID 4066712, 4424886, 4441366, 5099217, 7814412, 8329439 and 2 more].
LDHAL6B catalyses a step that precedes the step catalysed by ABAT [PMID 4066712, 7721088, 7814412, 10407778]; ABCD1 [PMID 4066712, 7814412, 14598172]; APRT [PMID 6014, 20958, 2440048, 4383524, 4391087, 7107625 and 6 more]; AQP9 [PMID 2440048, 9733774, 11377399, 12096044, 15240094, 16126913]; CAD [PMID 2440048, 6469715, 10347152, 11377399, 15240094]; CYB5D1 [PMID 2440048, 11377399, 15240094, 18831974]; FASN [PMID 4066712, 4424886, 4441366, 5099217, 7814412, 8329439 and 4 more]; GOT1 [PMID 7054184, 7113743, 15189131]; GPT [PMID 2440048, 11377399, 11863375, 15240094]; GPT2 [PMID 2440048, 11377399, 11863375, 15240094]; HPRT1 [PMID 6014, 20958, 2440048, 4383524, 4391087, 7107625 and 6 more]; LDHD [PMID 2440048, 11377399, 11955284, 12127981, 15240094]; MPST [PMID 4828222, 7054184]; NME1 [PMID 1296212, 2440048, 3003500, 4762917, 4797019, 4822504 and 6 more]; NME1-NME2 [PMID 1296212, 2440048, 3003500, 4762917, 4797019, 4822504 and 6 more]; NME2 [PMID 1296212, 2440048, 3003500, 4762917, 4797019, 4822504 and 6 more]; NME3 [PMID 1296212, 2440048, 3003500, 4762917, 4797019, 4822504 and 6 more]; NME4 [PMID 1296212, 2440048, 3003500, 4762917, 4797019, 4822504 and 6 more]; NME5 [PMID 1296212, 2440048, 3003500, 4762917, 4797019, 4822504 and 6 more]; NME6 [PMID 1296212, 2440048, 3003500, 4762917, 4797019, 4822504 and 6 more]; NME7 [PMID 1296212, 2440048, 3003500, 4762917, 4797019, 4822504 and 6 more]; OXCT1 [PMID 4066712, 7814412, 10964512, 11756565]; OXCT2 [PMID 4066712, 7814412, 10964512, 11756565]; PKLR [PMID 1296212, 2440048, 3003500, 4762917, 4797019, 4822504 and 6 more]; PKM [PMID 1296212, 2440048, 3003500, 4762917, 4797019, 4822504 and 6 more].
LDHAL6B catalyses a step that precedes the step catalysed by SDHA [PMID 4066712, 6945861, 7814412]; SDHB [PMID 4066712, 6945861, 7814412]; SDHC [PMID 4066712, 6945861, 7814412]; SDHD [PMID 4066712, 6945861, 7814412]; SLC16A3 [PMID 10108, 21765, 2440048, 7835905, 8476015, 9425115 and 11 more]; SLC16A7 [PMID 10108, 21765, 2440048, 7835905, 8476015, 9425115 and 12 more]; SLC16A8 [PMID 2440048, 7835905, 8476015, 9425115, 9508842, 9649795 and 9 more]; SLC25A10 [PMID 4066712, 7814412, 14598172]; SLC7A6 [PMID 2440048, 11377399, 12739169, 15240094]; SLC7A9 [PMID 10108, 21765, 2440048, 11377399, 12739169, 15240094]; SUCLA2 [PMID 4066712, 7814412, 9765291]; SUCLG1 [PMID 4066712, 7814412, 9765291]; SUCLG2 [PMID 4066712, 7814412, 9765291]; UROD [PMID 4066712, 4424886, 4441366, 5099217, 7814412, 8329439 and 2 more].
LDHAL6B controls consumption of (S)-lactate [PMID 2440048, 11377399, 15240094]; 2-hydroxybutyric acid [PMID 10108, 21765]; 2-oxobutanoate [PMID 10108, 21765]; 3-Mercapto-lactic acid [PMID 7054184]; 3-hydroxypyruvate [PMID 5635456, 14635115]; 3-mercaptopyruvate [PMID 7054184]; 4-oxobutanoate [PMID 4066712, 7814412]; glyoxylate [PMID 9038835, 9604807, 9783918, 12768081]; pyruvate [PMID 2440048, 11377399, 15240094, 15870898, 19679512]; succinate(2-) [PMID 4066712, 7814412].
LDHAL6B controls production of (S)-lactate [PMID 2440048, 11377399, 15240094]; 2-hydroxybutyric acid [PMID 10108, 21765]; 2-oxobutanoate [PMID 10108, 21765]; 3-Mercapto-lactic acid [PMID 7054184]; 3-mercaptopyruvate [PMID 7054184]; 4-oxobutanoate [PMID 4066712, 7814412]; glycerate [PMID 5635456, 14635115]; oxalate(2-) [PMID 9038835, 9604807, 9783918, 12768081]; pyruvate [PMID 2440048, 11377399, 15240094]; succinate(2-) [PMID 4066712, 7814412].